Organism: Lactobacillus helveticus (Lactobacillus suntoryeus)

Member: UDP-glucose 4-epimerase, gene galE, UniProt Q7WTB1, EC 5.1.3.2
  UDP-alpha-D-glucose = UDP-alpha-D-galactose [RHEA:22168]
  Cofactors: NAD(+)
  Function: Involved in the metabolism of galactose. Catalyzes the conversion of UDP-galactose (UDP-Gal) to UDP-glucose (UDP-Glc) through a mechanism involving the transient reduction of NAD. It also could be involved in preparation of carbohydrate residues for incorporation into complex polymers, such as exopolysaccharides.
Member: Galactokinase, gene galK, UniProt Q00052, EC 2.7.1.6
  alpha-D-galactose + ATP = alpha-D-galactose 1-phosphate + ADP + H(+) [RHEA:13553]
  Location: Cytoplasm
  Evidence for the pathway: by sequence model
Member: Galactose-1-phosphate uridylyltransferase, gene galT, UniProt Q00054, EC 2.7.7.12
  alpha-D-galactose 1-phosphate + UDP-alpha-D-glucose = alpha-D-glucose 1-phosphate + UDP-alpha-D-galactose [RHEA:13989]
  Location: Cytoplasm

Pathway: galactose metabolism (carbohydrate metabolism) in Lactobacillus helveticus (Lactobacillus suntoryeus).
